Reactions and enzymes of one metabolic pathway
1. a 1-acyl-2-oleoyl-sn-glycero-3-phosphocholine + 2 ferrocytochrome b5 + O2 + 2 H+ = a 1-acyl-2-ricinoleoyl-sn-glycero-3-phosphocholine + 2 ferricytochrome b5 + H2O
   enzyme: phosphatidylcholine 12-monooxygenase (EC 1.14.18.4)
   note: natural substrates, generic, protein
   ids: MetaCyc PHOSPHATIDYLCHOLINE-12-MONOOXYGENASE-RXN; BRENDA BS433351
2. ricinoleoyl-CoA + 1-acyl-2-lyso-sn-glycero-3-phosphocholine = 1-acyl-2-ricinoleoyl-sn-glycero-3-phosphocholine + coenzyme A
   enzyme: 1-acylglycerophosphocholine O-acyltransferase (EC 2.3.1.23) [Homo sapiens LPCAT4, MBOAT1, MBOAT2, LPCAT3, LPCAT1, LPCAT2, PRDX6; Mus musculus Lpcat4, Mboat1, Mboat2, Lpcat3, Lpcat1, Lpcat2, Prdx6; Saccharomyces cerevisiae S288C ALE1, SLC1; Arabidopsis thaliana LPEAT1, LPEAT2, LPCAT1, LPCAT2]
   note: natural substrates, generic
   ids: MetaCyc RXN-19425
3. 1-acyl,2-oleoyl-sn-glycerol + CDP-choline = 1-acyl-2-oleoyl-sn-glycero-3-phosphocholine + CMP + H+
   enzyme: diacylglycerol cholinephosphotransferase (EC 2.7.8.2) [Homo sapiens CEPT1, CHPT1; Mus musculus Cept1, Chpt1; Saccharomyces cerevisiae S288C CPT1, EPT1; Arabidopsis thaliana AAPT1, AAPT2]
   note: natural substrates, generic
   ids: MetaCyc RXN-19426
Gene names in square brackets are Swiss-Prot proteins with that EC number.

Pathway: ricinoleate biosynthesis (MetaCyc pathway; reactions matched in BKMS-react)